An enzyme

## Reaction
  thiosulfate + 2 glutathione = sulfite + glutathione disulfide + sulfide

## Reactions in KEGG
  Thiosulfate + 2 Glutathione + H+ <=> Sulfite + Glutathione disulfide + Hydrogen sulfide (R01875)

## Substrates
  thiosulfate; glutathione

## Products
  sulfite; glutathione disulfide; sulfide

## Pathways
  Glutathione metabolism (map00480)
  Metabolic pathways (map01100)

This enzyme is thiosulfate---thiol sulfurtransferase.
EC 2.8.1.3
Class: Transferases > Transferring sulfur-containing groups > Sulfurtransferases
Systematic name: thiosulfate:thiol sulfurtransferase
Also called: glutathione-dependent thiosulfate reductase; sulfane reductase; sulfane sulfurtransferase

## Comment
  The primary product is glutathione hydrodisulfide, which reacts with glutathione to give glutathione disulfide and sulfide. L-Cysteine can also act as acceptor.

## History
  EC 2.8.1.3 created 1982

## References
  PECK HD Jr and FISHER E Jr. The oxidation of thiosulfate and phosphorylation in extracts of Thiobacillus thioparus. J Biol Chem 237:190-7 (1962) PMID:14484816
  Sido B and Koj A. Separation of rhodanese and thiosulfate reductase activities in carp liver extracts. Acta Biol Cracow Ser Zoo 15:97-103 (1972)
  Uhteg LC and Westley J. Purification and steady-state kinetic analysis of yeast thiosulfate reductase. Arch Biochem Biophys 195:211-22 (1979) PMID:383018
